MIR130A: innate immunity interactions
Curated in InnateDB. Organism: Homo sapiens.

- MIR130A interacts with PPARG (transcriptional regulation; MIR130A rna). enzymatic study, hepatocyte, hepatoma cell line, PMID 25595716
- MIR130A interacts with PPARGC1A (transcriptional regulation; MIR130A rna). enzymatic study, hepatocyte, hepatoma cell line, PMID 25595716